3-hydroxy-4-methylbenzaldehyde (cpd35404) in ModelSEED biochemistry

formula C8H8O2, charge 0, mass 136.15; SMILES Cc1ccc(C=O)cc1O; InChIKey DHVJHJQBQKKPNB-UHFFFAOYSA-N

MetaCyc CPD-18278

Formed in:
- NAD + 5-(hydroxymethyl)-2-methylphenol <=> NADH + H+ + 3-hydroxy-4-methylbenzaldehyde (rxn47804)
Consumed in:
- H2O + NADP + 3-hydroxy-4-methylbenzaldehyde => NADPH + 2 H+ + 3-hydroxy-4-methyl-benzoate (rxn43096)